MNXR114937: cholesterol 24-hydroxylase

Reaction: (24S)-hydroxycholesterol + an oxidized flavin + H2O = cholesterol + a reduced flavin + O2
Not balanced or not checked.
Compounds:
- (24S)-hydroxycholesterol (MNXM1103818; chebi:34310), C27H46O2, charge 0, SMILES CC(C)[C@@H](O)CC[C@@H](C)[C@H]1CC[C@H]2[C@@H]3CC=C4C[C@@H](O)CC[C@]4(C)[C@H]3CC[C@]12C
- an oxidized flavin (MNXM729100; chebi:60531), C12H8N4O2*, charge -1, SMILES [*]N1C2=CC(C)=C(C)C=C2N=C2C(=O)[N-]C(=O)N=C21
- H2O (WATER; mnx:WATER), H2O, charge 0, SMILES [H]O[H]
- cholesterol (MNXM726122; chebi:16113), C27H46O, charge 0, SMILES CC(C)CCC[C@@H](C)[C@H]1CC[C@H]2[C@@H]3CC=C4C[C@@H](O)CC[C@]4(C)[C@H]3CC[C@]12C
- a reduced flavin (MNXM728238; chebi:62787), C12H11N4O2*, charge 0, SMILES [*]N1C2=CC(C)=C(C)C=C2NC2=C1NC(=O)NC2=O
- O2 (MNXM735438; chebi:15379), O2, charge 0, SMILES O=O
EC numbers: 1.14.14.25 (cholesterol 24-hydroxylase)

The same reaction in each source database:
- MetaCyc 1.14.13.98-RXN: cholesterol + a reduced [NADPH-hemoprotein reductase] + dioxygen => (24S)-24-hydroxycholesterol + an oxidized [NADPH-hemoprotein reductase] + H2O
